BCC (GINsim logical model, repository Amar825/BCC_logicalmodel) (part 2 of 2)

BCC model

- ATM: levels 0-1. Serine-protein kinase ATM [1]
- ATR: levels 0-1. Serine/threonine-protein kinase ATR [1]
- CHEK1: levels 0-1. Serine/threonine-protein kinase Chk1 [1]
- CHEK2: levels 0-1. Serine/threonine-protein kinase Chk2 [1]
- MDM2: levels 0-1. E3 ubiquitin-protein ligase Mdm2 [1]
- CDKN2A: levels 0-1. Tumor suppressor ARF [1]
- GADD45A: levels 0-1. Growth arrest and DNA damage-inducible protein GADD45 alpha [1]  Down-regulated DEG in BCC
- SFN: levels 0-1. 14-3-3 protein sigma [1]  However, keratinocytes that had undergone transformation to basal cell carcinoma (BCC) showed partial (10 of 41; 24.4%) or complete (19 of 41; 46.3%) loss of 14-3-3σ protein expression. [2]
- BAX: levels 0-1. Apoptosis regulator BAX [1]  We previously reported the loss of the pro-apoptotic bax and bak in basal cell carcinoma as well as reduced bax expression in squamous cell carcinoma. [2]
- FAS: levels 0-1. Tumor necrosis factor receptor superfamily member 6 [1]  FAS/FASL is significantly decreased in BCCs [2]
- DNAdam: levels 0-1; fixed. DNA damage - stimulus
- HRAS: levels 0-1. GTPase HRas [1]  Forty-six percent and 31% of human primary SCCs and basal cell carcinomas, respectively, contain H-ras mutations [2]
- PIK3CA: levels 0-1. Phosphatidylinositol 4,5-bisphosphate 3-kinase catalytic subunit alpha isoform [1]
- TSC1_2: levels 0-1. Hamartin [1]  Tuberin [2]  it has been shown that aberrant expression of TSC1 and TSC2 may be present in breast cancers, renal carcinoma, transitional cell carcinoma, basal cell carcinoma, squamous cell carcinoma and shagreen patches and may serve as a prognostic marker in breast cancer [3]
- RHEB: levels 0-1. GTP-binding protein Rheb [1]
- mTORC1: levels 0-1. AKT1S1: Proline-rich AKT1 substrate 1 [1]  DEPTOR: DEP domain-containing mTOR-interacting protein [2]  MLST8: Target of rapamycin complex subunit LST8 [3]  RPTOR: Regulatory-associated protein of mTOR [4]  MTOR: Serine/threonine-protein kinase mTOR [5]  Basal cell carcinoma: When we analyzed gene expression of the MTOR pathway, MTORC1 complex components and downstream targets showed significant upregulation in most tumors such as RPTOR, RPS6KA1 and EIF4EBP1. [6]
- EIF4EBP1: levels 0-1. Eukaryotic translation initiation factor 4E-binding protein 1 [1]
- EIF4E: levels 0-1. Eukaryotic translation initiation factor 4E [1]  We found that eIF4E was over-expressed in tumor tissues, in comparison to bordering cancer-free tissue samples. [2]
- RPS6KB1: levels 0-1. Ribosomal protein S6 kinase beta-1 [1]  Analogously, Kinase Enrichment Analysis (KEA) (49) linked many of the upregulated genes with kinases that are closely associated with PI3K/AKT signaling, such as MAPK, AKT, GSK3β, CSNK, S6K, and PRKCB. [2]
- GLI_g: levels 0-1. Zinc finger protein GLI1 [1]  Zinc finger protein GLI2 [2]
- IL6R: levels 0-1; fixed. Interleukin-6 receptor subunit alpha [1]  Interleukin-6 receptor subunit beta [2]  We identified the proinflammatory IL6 pathway as a novel oncogenic cooperation partner of HH/GLI in BCC and show that HH/GLI and IL6/STAT3 signaling interact at the level of cis‐regulatory elements of common HH‐IL6 target genes. [3]
- IL4: levels 0-1. Interleukin-4 [1]  BCC showed increased expression of IL-4, IL-10, and CCL22 [2]
- IL4R: levels 0-1; fixed. Interleukin-4 receptor subunit alpha [1]  Expression of CXCL9, CCL2, CCL20, IL-4 receptor, and CD3D were increased in BCC versus normal skin. [2]
- STAT6: levels 0-1. Signal transducer and activator of transcription 6 [1]  Expression of STAT3, STAT5A, STAT5B and STAT6 was observed in all histopathological subtypes of BCC, and was stronger than the expression within the adjacent epidermis and also stronger than the expression within the epidermis in the healthy control group.[2]
- CCL17: levels 0-1. C-C motif chemokine 17 [1]
- CCL22: levels 0-1. C-C motif chemokine 22 [1]

Logical rules
- TRAF6: level 1 if TRAF3IP2; otherwise 0
   inputs: TRAF3IP2 (activates)
- TAK1: level 1 if TRAF6; otherwise 0
   inputs: TRAF6 (activates)
- IKBKB: level 1 if (TAK1 and IKBKG) or (AKT and IKBKG) or (TRAF2 and RIPK1) or not TNFAIP3; otherwise 0
   inputs: TAK1 (activates), TNFAIP3 (inhibits), RIPK1 (activates), Akt1/2 (activates), NEMO (activates), TRAF2 (activates)
- IkB: level 1 if (not IKBKB and NFKB) or VDR; otherwise 0
   inputs: IKBKB (inhibits), NFKB (activates), VDR (activates)
- NFKBIZ: level 1 if IL17R; otherwise 0
   inputs: IL17R (activates)
- NEMO: level 1 if TRAF6 and TAK1; otherwise 0
   inputs: TAK1 (activates), TRAF6 (activates)
- NFKB: level 1 if IKBKB and EP2 and not NFKBIA; otherwise 0
   inputs: IKBKB (activates), EP2 (activates), IkB (inhibits)
- TNFAIP3: level 1 if NFKB; otherwise 0
   inputs: NFKB (activates)
- P38: level 1 if (IL22R or TAK1 or SOCS1 or SOCS3) and not GSK3B; otherwise 0
   inputs: IL22R (activates), TAK1 (activates), GSK3B (inhibits), SOCS1 (activates), SOCS3 (activates)
- ERK1_2: level 1 if (TAK1 or RIPK1 or IL22R or SOCS1 or EGFR or HRAS or IL6R) and not (VDR or SOCS3); otherwise 0
   inputs: IL22R (activates), TAK1 (activates), VDR (inhibits), IL6R (activates), HRAS (activates), EGFR (activates), SOCS1 (activates), RIPK1 (activates), SOCS3 (inhibits)
- JNK: level 1 if (TAK1 or IL22R or RAC3 or EP2) and not SOCS3; otherwise 0
   inputs: IL22R (activates), TAK1 (activates), EP2 (activates), RAC3 (activates), SOCS3 (inhibits)
- MNK1: level 1 if P38; otherwise 0
   inputs: P38 (activates)
- PIK3R1: level 1 if IL22R or EGFR; otherwise 0
   inputs: IL22R (activates), EGFR (activates)
- PDPK1: level 1 if PIK3CA; otherwise 0
   inputs: PIK3CA (activates)
- Akt1/2: level 1 if (PDPK1 or SOCS1) and not SOCS3; otherwise 0
   inputs: PDPK1 (activates), SOCS1 (activates), SOCS3 (inhibits)
- AP1: level 1 if P38 or ERK1_2 or JNK or AKT; otherwise 0
   inputs: JNK (activates), ERK1_2 (activates), P38 (activates), Akt1/2 (activates)
- CREB1: level 1 if (ERK1_2 and AKT) or (P38 and AKT) or PRKACA; otherwise 0
   inputs: ERK1_2 (activates), P38 (activates), PRKACA (activates), Akt1/2 (activates)
- PRKACA: level 1 if EP2 and GNAS; otherwise 0
   inputs: EP2 (activates), GNAS (activates)
- RIPK1: level 1 if FADD; otherwise 0
   inputs: FADD (activates)
- TRADD: level 1 if TNFRSF1A; otherwise 0
   inputs: TNFRSF1A (activates)
- TRAF2: level 1 if TRADD; otherwise 0
   inputs: TRADD (activates)
- FADD: level 1 if TRADD and not CSNK1A1; otherwise 0
   inputs: TRADD (activates), CSNK1A1 (inhibits)
- CASP8: level 1 if not (CFLAR and ERK1_2) or TP53; otherwise 0
   inputs: ERK1_2 (inhibits), CFLAR (inhibits), TP53 (activates)
- CFLAR: level 1 if NFKB or GLI_f; otherwise 0
   inputs: NFKB (activates), GLI_f (activates)
- IL8: level 1 if (STAT3 and NFKB) or CREB1; otherwise 0
   inputs: STAT3 (activates), NFKB (activates), CREB1 (activates)
- IL6: level 1 if CREB1 or NFKB or STAT3; otherwise 0
   inputs: STAT3 (activates), NFKB (activates), CREB1 (activates)
- BAD: level 1 if not AKT or not ERK1_2 or TP53; otherwise 0
   inputs: ERK1_2 (inhibits), TP53 (activates), Akt1/2 (inhibits)
- BCL2: level 1 if GLI_f and (STAT3 or NFKB) and not (BAD or TP53); otherwise 0
   inputs: STAT3 (activates), NFKB (activates), BAD (inhibits), GLI_f (activates), TP53 (inhibits)
- p21: level 1 if ((CEBP or STAT1 or VDR or TP53) and not MYC) or not GLI_f; otherwise 0
   inputs: MYC (inhibits), STAT1 (activates), CEBP (activates), VDR (activates), GLI_f (inhibits), TP53 (activates)
- CCND1: level 1 if GLI_f and (STAT3 or NFKB or MYC or TCF_LEF) and not (VDR or GSK3B or FOXO3); otherwise 0
   inputs: MYC (activates), STAT3 (activates), NFKB (activates), GSK3B (inhibits), VDR (inhibits), GLI_f (activates), FOXO3 (inhibits), TCF_LEF (activates)
- STAT1: level 1 if (EGFR or P38) and not VDR; otherwise 0
   inputs: VDR (inhibits), EGFR (activates), P38 (activates)
- IL36: level 1 if NFKB; otherwise 0
   inputs: NFKB (activates)
- CEBP: level 1 if TRAF3IP2; otherwise 0
   inputs: TRAF3IP2 (activates)
- IL19: level 1 if STAT3 and NFKBIZ; otherwise 0
   inputs: STAT3 (activates), NFKBIZ (activates)
- STAT3: level 1 if (IL17R or EGFR or IL6R or IL22R or not SIRT1) and not VDR; otherwise 0
   inputs: IL22R (activates), IL17R (activates), VDR (inhibits), IL6R (activates), EGFR (activates), SIRT1 (inhibits)
- SOCS3: level 1 if not STAT3; otherwise 0
   inputs: STAT3 (inhibits)
- SOCS1: level 1 if STAT1 or STAT6; otherwise 0
   inputs: STAT1 (activates), STAT6 (activates)
- SIRT1: level 1 if MYC; otherwise 0
   inputs: MYC (activates)
- AA: level 1 if cPLA2a; otherwise 0
   inputs: cPLA2a (activates)
- cPLA2a: level 1 if ERK1_2 or P38 or JNK or MNK1 or NFKB or SMO; otherwise 0
   inputs: JNK (activates), NFKB (activates), ERK1_2 (activates), MNK1 (activates), P38 (activates), SMO (activates)
- PTGS2: level 1 if NFKB or CEBP or (TCF_LEF and CTNNB1); otherwise 0
   inputs: NFKB (activates), CEBP (activates), CTNNB1 (activates), TCF_LEF (activates)
- PGE2: level 1 if COX2 and AA; otherwise 0
   inputs: PTGS2 (activates), AA (activates)
- PGI2: level 1 if COX2 and AA; otherwise 0
   inputs: PTGS2 (activates), AA (activates)
- ALOX5: level 1 if SP1; otherwise 0
   inputs: SP1 (activates)
- LTB4: level 1 if AA and ALOX5; otherwise 0
   inputs: AA (activates), ALOX5 (activates)
- SP1: level 1 if ERK1_2; otherwise 0
   inputs: ERK1_2 (activates)
- TRAF3IP2: level 1 if IL17R; otherwise 0
   inputs: IL17R (activates)
- KRT1: level 1 if not (IL22R or GLI_f) or VDR; otherwise 0
   inputs: IL22R (inhibits), VDR (activates), GLI_f (inhibits)
- Filaggrin: level 1 if STAT1 and not ERK1_2 and not P38 and not IL22R and VDR; otherwise 0
   inputs: IL22R (inhibits), ERK1_2 (inhibits), STAT1 (activates), VDR (activates), P38 (inhibits)
- TNFa: level 1 if CREB1 or NFKB; otherwise 0
   inputs: NFKB (activates), CREB1 (activates)
- IL1B: level 1 if NFKB or STAT1; otherwise 0
   inputs: NFKB (activates), STAT1 (activates)
- CCL2: level 1 if NFKB or STAT1; otherwise 0
   inputs: NFKB (activates), STAT1 (activates)
- CCL5: level 1 if NFKB or STAT1; otherwise 0
   inputs: NFKB (activates), STAT1 (activates)
- CCL20: level 1 if STAT3; otherwise 0
   inputs: STAT3 (activates)
- CXCL1: level 1 if NFKB or STAT3 or CEBP or SMO; otherwise 0
   inputs: STAT3 (activates), NFKB (activates), CEBP (activates), SMO (activates)
- CXCL2: level 1 if NFKB or GLI_f; otherwise 0
   inputs: NFKB (activates), GLI_f (activates)
- CXCL5: level 1 if STAT3 or CEBP; otherwise 0
   inputs: STAT3 (activates), CEBP (activates)
- EGFR: level 1 if (EP2 or IL17R) and not VDR; otherwise 0
   inputs: IL17R (activates), VDR (inhibits), EP2 (activates)
- EP2_g: level 1 if not STAT3 or SP1; otherwise 0
   inputs: STAT3 (inhibits), SP1 (activates)
- S100A7: level 1 if AP1 and GLI_f; otherwise 0
   inputs: AP1 (activates), GLI_f (activates)
- S100A8: level 1 if STAT3; otherwise 0
   inputs: STAT3 (activates)
- S100A9: level 1 if STAT3 and GLI_f; otherwise 0
   inputs: STAT3 (activates), GLI_f (activates)
- DEFB4A: level 1 if NFKB and NFKBIZ; otherwise 0
   inputs: NFKB (activates), NFKBIZ (activates)
- CSF3: level 1 if NFKB and NFKBIZ; otherwise 0
   inputs: NFKB (activates), NFKBIZ (activates)
- CCL7: level 1 if SP1; otherwise 0
   inputs: SP1 (activates)
- FOXO3: level 1 if not AKT; otherwise 0
   inputs: Akt1/2 (inhibits)
- IL23: level 1 if NFKB; otherwise 0
   inputs: NFKB (activates)
- SMO: level 1 if (AA and not PTCH1) or not PTCH1; otherwise 0
   inputs: AA (activates), PTCH1 (inhibits)
- SUFU: level 1 if PRKACA and not SMO; otherwise 0
   inputs: PRKACA (activates), SMO (inhibits)
   PMID 32961989
- GLI_f: level 1 if (SMO or JNK or RPS6KB1) and not SUFU and not (GSK3B or CSNK1A1 or PRKACA or VDR); otherwise 0
   inputs: JNK (activates), GSK3B (inhibits), VDR (inhibits), CSNK1A1 (inhibits), PRKACA (inhibits), SMO (activates), SUFU (inhibits), RPS6KB1 (activates)
- GSK3B: level 1 if CSNK1A1 and not (AKT or PRKACA or DVL1 or ERK1_2 or COX2); otherwise 0
   inputs: PTGS2 (inhibits), DVL1 (inhibits), ERK1_2 (inhibits), CSNK1A1 (activates), PRKACA (inhibits), Akt1/2 (inhibits)
- CCND2: level 1 if MYC or GLI_f; otherwise 0
   inputs: MYC (activates), GLI_f (activates)
- MYCN: level 1 if GLI_f; otherwise 0
   inputs: GLI_f (activates)
- PDGFRA: level 1 if GLI_f; otherwise 0
   inputs: GLI_f (activates)
- FOXE1: level 1 if GLI_f; otherwise 0
   inputs: GLI_f (activates)
- MMP9: level 1 if GLI_f or NFKB; otherwise 0
   inputs: NFKB (activates), GLI_f (activates)
- LRP5_6: level 1 if FZD; otherwise 0
   inputs: FZD (activates)
- DVL1: level 1 if FZD or LRP5_6; otherwise 0
   inputs: FZD (activates), LRP5_6 (activates)
- AXIN1: level 1 if GSK3B and CSNK1A1 and GNAS and not LRP5_6; otherwise 0
   inputs: GSK3B (activates), CSNK1A1 (activates), LRP5_6 (inhibits), GNAS (activates)
- GNAS: level 1 if EP2 or FZD; otherwise 0
   inputs: FZD (activates), EP2 (activates)
- APC: level 1 if AXIN1 and GSK3B and not DVL1; otherwise 0
   inputs: DVL1 (inhibits), GSK3B (activates), AXIN1 (activates)
- CTNNB1: level 1 if AKT and not (APC and CSNK1A1 and VDR); otherwise 0
   inputs: APC (inhibits), VDR (inhibits), CSNK1A1 (inhibits), Akt1/2 (activates)
- RAC3: level 1 if DVL1; otherwise 0
   inputs: DVL1 (activates)
- MYC: level 1 if (CTNNB1 and TCF_LEF and not GSK3B) or (JNK and not GSK3B); otherwise 0
   inputs: JNK (activates), GSK3B (inhibits), CTNNB1 (activates), TCF_LEF (activates)
- JUN: level 1 if JNK and not GSK3B; otherwise 0
   inputs: JNK (activates), GSK3B (inhibits)
- TCF_LEF: level 1 if CTNNB1; otherwise 0
   inputs: CTNNB1 (activates)
- SOX9: level 1 if TCF_LEF or ERK1_2; otherwise 0
   inputs: ERK1_2 (activates), TCF_LEF (activates)
- LGR5: level 1 if TCF_LEF; otherwise 0
   inputs: TCF_LEF (activates)
- KRT17: level 1 if JUN or STAT3 or STAT1; otherwise 0
   inputs: STAT3 (activates), STAT1 (activates), JUN (activates)
- IGF2BP1: level 1 if MYC; otherwise 0
   inputs: MYC (activates)
- PGF2a: level 1 if COX2 and AA; otherwise 0
   inputs: PTGS2 (activates), AA (activates)
- FST: level 1 if GLI_f; otherwise 0
   inputs: GLI_f (activates)
- TERT: level 1 if (TCF_LEF and CTNNB1) or AKT; otherwise 0
   inputs: Akt1/2 (activates), CTNNB1 (activates), TCF_LEF (activates)
- BIRC5: level 1 if GLI_f and ((TCF_LEF and CTNNB1) or STAT3 or SP1 or NFKB) and not TP53; otherwise 0
   inputs: STAT3 (activates), NFKB (activates), GLI_f (activates), TP53 (inhibits), SP1 (activates), CTNNB1 (activates), TCF_LEF (activates)
- MMP1: level 1 if TCF_LEF and CTNNB1; otherwise 0
   inputs: CTNNB1 (activates), TCF_LEF (activates)
- MMP3: level 1 if TCF_LEF and CTNNB1; otherwise 0
   inputs: CTNNB1 (activates), TCF_LEF (activates)
- TP53: level 1 if (ERK1_2 or P38 or CHEK2 or CHEK1 or JNK or GSK3B) and not MDM2; otherwise 0
   inputs: JNK (activates), ERK1_2 (activates), GSK3B (activates), CHEK1 (activates), MDM2 (inhibits), P38 (activates), CHEK2 (activates)
- ATM: level 1 if ATR and DNAdam; otherwise 0
   inputs: DNAdam (activates), ATR (activates)
- ATR: level 1 if CDKN2A or DNAdam; otherwise 0
   inputs: DNAdam (activates), CDKN2A (activates)
- CHEK1: level 1 if ATR and not AKT; otherwise 0
   inputs: Akt1/2 (inhibits), ATR (activates)
- CHEK2: level 1 if ATM; otherwise 0
   inputs: ATM (activates)
- MDM2: level 1 if AKT and not (ATM or ATR or CDKN2A); otherwise 0
   inputs: ATM (inhibits), Akt1/2 (activates), CDKN2A (inhibits), ATR (inhibits)
- CDKN2A: level 1 if DNAdam; otherwise 0
   inputs: DNAdam (activates)
- GADD45A: level 1 if TP53; otherwise 0
   inputs: TP53 (activates)
- SFN: level 1 if TP53; otherwise 0
   inputs: TP53 (activates)
- BAX: level 1 if TP53 or not GLI_f; otherwise 0
   inputs: GLI_f (inhibits), TP53 (activates)
- FAS: level 1 if TP53 or not GLI_f; otherwise 0
   inputs: GLI_f (inhibits), TP53 (activates)
- HRAS: level 1 if EGFR; otherwise 0
   inputs: EGFR (activates)
- PIK3CA: level 1 if HRAS or PIK3R1 or ERK1_2; otherwise 0
   inputs: ERK1_2 (activates), HRAS (activates), PIK3R1 (activates)
- TSC1_2: level 1 if GSK3B and not (ERK1_2 or AKT); otherwise 0
   inputs: ERK1_2 (inhibits), GSK3B (activates), Akt1/2 (inhibits)
- RHEB: level 1 if not TSC1_2; otherwise 0
   inputs: TSC1_2 (inhibits)
- mTORC1: level 1 if RHEB; otherwise 0
   inputs: RHEB (activates)
- EIF4EBP1: level 1 if not mTORC1; otherwise 0
   inputs: mTORC1 (inhibits)
- EIF4E: level 1 if MNK1 and not EIF4EBP1; otherwise 0
   inputs: MNK1 (activates), EIF4EBP1 (inhibits)
- RPS6KB1: level 1 if mTORC1 and PDPK1; otherwise 0
   inputs: PDPK1 (activates), mTORC1 (activates)
- GLI_g: level 1 if GLI_f; otherwise 0
   inputs: GLI_f (activates)
- IL4: level 1 if GLI_f or AP1 or NFKB; otherwise 0
   inputs: NFKB (activates), AP1 (activates), GLI_f (activates)
- STAT6: level 1 if IL4R; otherwise 0
   inputs: IL4R (activates)
- CCL17: level 1 if STAT6; otherwise 0
   inputs: STAT6 (activates)
- CCL22: level 1 if STAT6; otherwise 0
   inputs: STAT6 (activates)